probable DNA invertase (PA3867)

Organism: Pseudomonas aeruginosa PAO1
Location: Unknown
General function: DNA recombination
Specific function: recombinase activity, DNA binding

Gene Ontology
Function: recombinase activity; DNA binding
Process: DNA recombination